3-chloro-4-hydroxyaniline
Rattus norvegicus, Comparative Toxicogenomics Database, MeSH C013877

Effects on cell and tissue processes:
- 2-thiomalic acid inhibits the reaction [3-chloro-4-hydroxyaniline results in increased positive regulation of cell death], in Kidney Cortex, Cells, Cultured (PMID 25446496)
- 3-chloro-4-hydroxyaniline results in increased positive regulation of cell death, in Kidney Cortex, Cells, Cultured (PMID 25446496)
- Acetylcysteine inhibits the reaction [3-chloro-4-hydroxyaniline results in increased positive regulation of cell death], in Kidney Cortex, Cells, Cultured (PMID 25446496)
- Ascorbic Acid inhibits the reaction [3-chloro-4-hydroxyaniline results in increased positive regulation of cell death], in Kidney Cortex, Cells, Cultured (PMID 25446496)
- Glutathione inhibits the reaction [3-chloro-4-hydroxyaniline results in increased positive regulation of cell death], in Kidney Cortex, Cells, Cultured (PMID 25446496)
- Indomethacin inhibits the reaction [3-chloro-4-hydroxyaniline results in increased positive regulation of cell death], in Kidney Cortex, Cells, Cultured (PMID 25446496)
- Piperonyl Butoxide inhibits the reaction [3-chloro-4-hydroxyaniline results in increased positive regulation of cell death], in Kidney Cortex, Cells, Cultured (PMID 25446496)
